Curated chemical-gene interactions, Comparative Toxicogenomics Database
Organism: Rattus norvegicus

Effects on cell and tissue processes:
- the compound inhibits the reaction [3,5-dichloroaniline results in decreased membrane organization], in Kidney Cortex, Cells, Cultured (PMID 26808022)

Compound: octylamine (MeSH C008699)
